DTX1 (deltex E3 ubiquitin ligase 1)
Homo sapiens, CollecTRI

Content: signed transcription factor to target gene interactions collected from curated and text-mined resources

Activated targets (1):
- ERBB2 (erb-b2 receptor tyrosine kinase 2): SIGNOR; PMID 16554461
